Reaction: S-Adenosyl-L-methionine + N6-(delta2-Isopentenyl)-adenine <-> 5'-Deoxy-5'-(methylthio)adenosine + Discadenine (SABIO-RK)
Pathways: Biosynthesis of secondary metabolites; Zeatin biosynthesis
KEGG Reaction: R03726